Candidate Homo sapiens genes, from OCR of the figure and alias matching: MTOR, EIF1AX, BRAF, TERT, TP53, RET
Candidate Mus musculus genes, from OCR of the figure and alias matching: Mtor, Eif1ax, ras, Braf, Tert, Ret

Caption: The frequency of the main somatic genetic defects in papillary, poorly differentiated, and anaplastic thyroid carcinoma is shown, based on the largest published series studied by next−generation sequencing., Because anaplastic thyroid carcinomas are extensively infiltrated by tumor−associated macrophages, deep sequencing is required to make reliable mutation calls. The prevalence of driver mutations (BRAF, RAS, and RET) in the histologic types of the three tumors is shown. In patients with advanced disease, tumors may have more than one mutation, so the overall mutation burden exceeds 100%. The frequency of the main drivers (BRAF, RAS, and RET) sums to less than 100% because in some cases the drivers are not known or they are lower−frequency events and are not listed here (e.g., NF1, PTEN). TERT promoter mutations appear to be key transitional steps in the microevolution of tumors. In papillary thyroid carcinoma, the TERT mutations are infrequent (in 10% of tumors) and usually subclonal. By contrast, their prevalence is substantially higher in poorly differentiated and anaplastic thyroid carcinomas, in which they are uniformly clonal. Mutations in TP53 are infrequent in all histologic types of thyroid cancer with the exception of anaplastic thyroid carcinomas, in which they occur in more than 70% of patients. Anaplastic thyroid carcinomas have mutations in genes encoding components of the PI3K–AKT–mTOR pathway and of proteins involved in epigenetic regulation, whereas poorly differentiated thyroid carcinomas have an intermediate frequency of these events (data not shown). Mutations of EIF1AX, a component of the translation preinitiation complex, are infrequent and are mutually exclusive with other driver mutations in papillary thyroid cancer. In poorly differentiated and anaplastic thyroid cancers, they are markedly enriched and are strongly associated with RAS−mutated tumors.
Paper: Biologic and Clinical Perspectives on Thyroid Cancer. James A. Fagin, et al. N Engl J Med. ;375(11):1054-1067. PMC5512163, F3
Pathway figure: Biologic and Clinical Perspectives on Thyroid Cancer
